MNXR121465: reaction in the MetaNetX namespace

Reaction: an L-N,N-dihydroxypolyhomomethionine + an oxidized flavin + H2O = an L-N-hydroxypolyhomomethionine + a reduced flavin + O2
Not balanced or not checked.
Compounds:
- an L-N,N-dihydroxypolyhomomethionine (MNXM164538; metacycM:NN-dihydroxy-n-homo-methionine), C5H10NO4S*, charge -1, SMILES CS[*]CC[C@@H](C(=O)[O-])N(O)O
- an oxidized flavin (MNXM729100; chebi:60531), C12H8N4O2*, charge -1, SMILES [*]N1C2=CC(C)=C(C)C=C2N=C2C(=O)[N-]C(=O)N=C21
- H2O (WATER; mnx:WATER), H2O, charge 0, SMILES [H]O[H]
- an L-N-hydroxypolyhomomethionine (MNXM164539; metacycM:N-hydroxy-n-homo-methionine), C5H10NO3S*, charge -1, SMILES CS[*]CC[C@H](NO)C(=O)[O-]
- a reduced flavin (MNXM728238; chebi:62787), C12H11N4O2*, charge 0, SMILES [*]N1C2=CC(C)=C(C)C=C2NC2=C1NC(=O)NC2=O
- O2 (MNXM735438; chebi:15379), O2, charge 0, SMILES O=O

The same reaction in each source database:
- MetaCyc RXN-18173: an L-N-hydroxypolyhomomethionine + dioxygen + a reduced [NADPH-hemoprotein reductase] => an L-N,N-dihydroxypolyhomomethionine + H2O + an oxidized [NADPH-hemoprotein reductase]
